Pathway figure: Regulation of the mTOR signaling pathway by insulin and growth factors
Paper: Stress-Responsive Sestrins Link p53 with Redox Regulation and Mammalian Target of Rapamycin Signaling. Andrei V. Budanov. Antioxid Redox Signal. 2011 Sep 15;15(6):1679-1690. PMC3151419, F6
Automatic matches of the figure's words to Homo sapiens gene names (unchecked): IGF1, PDK1, IRS1, PTEN, TSC2, TSC1, RHEB, DEPTOR, MTOR, MLST8, RICTOR

Caption: Regulation of the mTOR signaling pathway by insulin and growth factors. Insulin/IGF1 activates PI3K through the recruitment and phosphorylation of IRS1. PI3K generates PIP3 [PtdIns(3,4,5)P3] from PIP2 [PtdIns(4,5)P2] through the recruitment of PDK1 to the cytoplasmic membrane, which stimulates AKT phosphorylation by this kinase. Another AKT kinase is TORC2, regulated through a yet to be defined mechanism. AKT phosphorylates and inhibits GAP activity of TSC2, leading to Rheb inhibition and mTORC1 suppression. IGF1, insulin-like growth factor 1; IRS1, insulin receptor substrate 1; mTOR, mammalian target of rapamycin; PDK, phosphoinositide-dependent protein kinase; PI3K, phosphatidylinositol-3-kinase; PIP, phosphatidylinositol phosphate; Rheb, Ras homolog enriched in brain; TSC2, tuberoses scleroses complex 2.
